7-benzyloxyquinoline
organism not stated, Comparative Toxicogenomics Database, MeSH C065956

Interactions in context:
- [CYP3A4 protein mutant form co-treated with cumene hydroperoxide] results in increased metabolism of 7-benzyloxyquinoline (PMID 16987939)
- [CYP3A4 protein mutant form co-treated with Hydrogen Peroxide] results in increased metabolism of 7-benzyloxyquinoline (PMID 16987939)
